MNXR99850: Glutamate-1-semialdehyde aminotransferase

Reaction: (S)-4-amino-5-oxopentanoate = 5-aminolevulinate
Mass and charge balanced.
EC numbers: 5.4.3.8 (glutamate-1-semialdehyde 2,1-aminomutase)

The same reaction in each source database:
- BiGG G1SAT (Glutamate-1-semialdehyde aminotransferase): 5-Amino-4-oxopentanoate = L-Glutamate 1-semialdehyde
- BiGG G1SAT_1 (Glutamate-1-semialdehyde aminotransferase): 5-Amino-4-oxopentanoate + H+ = L-Glutamate 1-semialdehyde
- BiGG G1SAT_h (Glutamate-1-semialdehyde aminotransferase): L-Glutamate 1-semialdehyde = 5-Amino-4-oxopentanoate
- KEGG R02272 ((S)-4-amino-5-oxopentanoate 4,5-aminomutase): 5-Aminolevulinate <=> (S)-4-Amino-5-oxopentanoate
- MetaCyc GSAAMINOTRANS-RXN: (S)-4-amino-5-oxopentanoate => 5-aminolevulinate
- Rhea 14265: (S)-4-amino-5-oxopentanoate = 5-aminolevulinate
- ModelSEED rxn01629 ((S)-4-Amino-5-oxopentanoate 4,5-aminomutase; (S)-4-amino-5-oxopentanoate 4,5-aminomutase; Glutamate-1-semialdehyde aminotransferase; R02272; glutamate-1-semialdehyde 2,1-aminomutase; glutamate-1-semialdehyde aminotransferase; glutamate-1-semialdehydeaminotransferase): 5-Aminolevulinate = L-Glutamate1-semialdehyde
- ModelSEED rxn27920 (GSAAMINOTRANS-RXN.d; (S)-4-Amino-5-oxopentanoate 4,5-aminomutase; (S)-4-amino-5-oxopentanoate 4,5-aminomutase; Glutamate-1-semialdehyde aminotransferase; glutamate-1-semialdehyde 2,1-aminomutase; glutamate-1-semialdehyde aminotransferase; glutamate-1-semialdehydeaminotransferase): L-Glutamate1-semialdehyde = 5-Aminolevulinate
- ModelSEED rxn27921 (Glutamate-1-semialdehyde aminotransferase; (S)-4-Amino-5-oxopentanoate 4,5-aminomutase; (S)-4-amino-5-oxopentanoate 4,5-aminomutase; GSAAMINOTRANS-RXN.e; glutamate-1-semialdehyde 2,1-aminomutase; glutamate-1-semialdehyde aminotransferase; glutamate-1-semialdehydeaminotransferase): L-Glutamate1-semialdehyde = 5-Aminolevulinate
- ModelSEED rxn38136 (GSAAMINOTRANS-RXN.m; (S)-4-Amino-5-oxopentanoate 4,5-aminomutase; (S)-4-amino-5-oxopentanoate 4,5-aminomutase; Glutamate-1-semialdehyde aminotransferase; glutamate-1-semialdehyde 2,1-aminomutase; glutamate-1-semialdehyde aminotransferase; glutamate-1-semialdehydeaminotransferase): L-Glutamate1-semialdehyde = 5-Aminolevulinate
- VMH G1SAT: L-Glutamate 1-semialdehyde => 5-Amino-4-oxopentanoate
